EC 5.3.1.14: L-rhamnose isomerase (BRENDA) (part 3 of 3)

Protein in Thermoclostridium stercorarium subsp. stercorarium: rhaA (L7VQ35) [Seo 2018]
Substrates and products in Thermoclostridium stercorarium subsp. stercorarium: D-allose <=> D-psicose [Seo 2018]; D-allulose <=> D-psicose (best ketose substrate) [Seo 2018]; D-ribose <=> D-ribulose [Seo 2018]; D-ribulose <=> D-ribose [Seo 2018]; L-fructose <=> L-mannose [Seo 2018]; L-lyxose <=> L-xylulose [Seo 2018]; L-Mannose <=> L-Fructose [Seo 2018]; L-Rhamnose <=> L-Rhamnulose (best aldose substrate) [Seo 2018]
Metals and ions in Thermoclostridium stercorarium subsp. stercorarium: Mn2+ (1 mM, optimum concentration, 7fold increase in activity) [Seo 2018]
Subunits in Thermoclostridium stercorarium subsp. stercorarium: trimer (3 * 49000, SDS-PAGE, 3 * 48998, calculated from sequence) [Seo 2018]
Molecular weight in Thermoclostridium stercorarium subsp. stercorarium: 154000 Da (gel filtration) [Seo 2018]
pH optimum in Thermoclostridium stercorarium subsp. stercorarium: 7 [Seo 2018]
Temperature optimum in Thermoclostridium stercorarium subsp. stercorarium: 75 °C [Seo 2018]
Thermal stability in Thermoclostridium stercorarium subsp. stercorarium: 65 °C (half-life 22.8 h) [Seo 2018]; 75 °C (half-life 1.9 h) [Seo 2018]; 80 °C (half-life 0.2 h) [Seo 2018]
Application in Thermoclostridium stercorarium subsp. stercorarium: synthesis (under optimized conditions of pH 7, 70°C, 1 mM Mn2+, 27 U enzyme/l, and 600 g D-allulose/l, 199 g D-allose/l is produced without byproducts over 2.5 h, with a conversion yield of 33% and a productivity of 79.6 g/l/h) [Seo 2018]

Protein in Pseudomonas sp. LL172: studied in [Bhuiyan 1997a, Bhuiyan 1997b, Bhuiyan 1998]
Substrates and products in Pseudomonas sp. LL172: L-Mannose -> L-Fructose (only reverse direction described. At equilibrium the production of L-mannose from L-fructose is 30%) [Bhuiyan 1997a]; L-Rhamnose -> L-Rhamnulose [Bhuiyan 1997a, Bhuiyan 1997b, Bhuiyan 1998]; L-lyxose -> L-xylulose (equilibrium ratio of L-lyxose:L-xylulose is 70:30) [Bhuiyan 1997b]; L-lyxose -> L-xylulose (97% of the activity relative to L-rhamnose) [Bhuiyan 1997b]; L-Mannose -> L-Fructose (30% of the activity relative to L-rhamnose) [Bhuiyan 1997b]; L-Mannose -> L-Fructose (equilibrium ratio of L-mannose:L-fructose is 30:70) [Bhuiyan 1997b]; D-allose -> D-psicose (only reverse reaction described) [Bhuiyan 1998]

Protein in Halalkalibacterium halodurans ATCC BAA-125: studied in [Doan 2010, Prabhu 2011]
Substrates and products in Halalkalibacterium halodurans ATCC BAA-125: L-Rhamnose <=> L-Rhamnulose (i.e 6-deoxy-L-mannose; product: i.e 6-deoxy-L-fructose) [Doan 2010]; D-gulose -> D-sorbose (5% activity compared to L-rhamnose) [Prabhu 2011]; L-lyxose -> L-xylulose (144% activity compared to L-rhamnose) [Prabhu 2011]; L-Mannose -> L-Fructose (59% activity compared to L-rhamnose) [Prabhu 2011]; L-Rhamnose <=> L-Rhamnulose (100% activity) [Prabhu 2011]; L-talose -> ? (3% activity compared to L-rhamnose) [Prabhu 2011]

Protein in Mesorhizobium loti Tono: studied in [Takata 2011]
Substrates and products in Mesorhizobium loti Tono: D-Allose -> ? [Takata 2011]; D-ribose -> D-ribulose [Takata 2011]; L-lyxose <=> L-xylulose [Takata 2011]; L-Mannose -> L-Fructose [Takata 2011]; L-Rhamnose -> L-Rhamnulose (highest activity) [Takata 2011]

Protein in Thermotoga maritima ATCC 43589: studied in [Park 2010]
Substrates and products in Thermotoga maritima ATCC 43589: D-ribose <=> D-ribulose [Park 2010]; L-lyxose <=> L-xylulose [Park 2010]; L-Mannose <=> L-Fructose [Park 2010]; L-Rhamnose <=> L-Rhamnulose (highest specific activity) [Park 2010]; no activity is observed with D-ribose 5-phosphate, D-glucose 6-phosphate and D-mannose 6-phosphate [Park 2010]

Protein in Thermoanaerobacterium saccharolyticum NTOU1: rhaA (D5LNE5) [Lin 2010]
Substrates and products in Thermoanaerobacterium saccharolyticum NTOU1: D-allose <=> D-psicose [Lin 2010]; D-ribose -> D-ribulose [Lin 2010]; L-lyxose <=> L-xylulose [Lin 2010]; L-Mannose <=> L-Fructose [Lin 2010]; L-Rhamnose <=> L-Rhamnulose [Lin 2010]

Protein in Dictyoglomus turgidum DSM 6724: Dtur_0427 (B8E1U6) [Kim 2013]
Natural substrates and products in Dictyoglomus turgidum DSM 6724: L-Rhamnose -> L-Rhamnulose (best substrate, conversion yield of 43%) [Kim 2013]
Substrates and products in Dictyoglomus turgidum DSM 6724: D-allose -> D-psicose [Kim 2013]; D-ribose -> D-ribulose (worst substrate) [Kim 2013]; L-lyxose -> L-xylulose (second best substrate) [Kim 2013]; L-Mannose -> L-Fructose [Kim 2013]

Protein in Caldicellulosiruptor saccharolyticus ATCC 43494: rhaA (A4XHV7) [Lin 2011]
Natural substrates and products in Caldicellulosiruptor saccharolyticus ATCC 43494: L-Rhamnose <=> L-Rhamnulose [Lin 2011]
Substrates and products in Caldicellulosiruptor saccharolyticus ATCC 43494: D-allose -> D-psicose [Lin 2011]; D-ribose -> D-ribulose (very minimal activity toward D-ribose) [Lin 2011]; L-lyxose -> L-xylulose [Lin 2011]; L-Mannose -> L-Fructose [Lin 2011]

Protein in Bacillus subtilis ATCC 23857: studied in [Park 2014]
Substrates and products in Bacillus subtilis ATCC 23857: D-allose <=> D-psicose [Park 2014]; D-gulose <=> D-sorbose [Park 2014]; L-lyxose <=> L-xylulose [Park 2014]; L-Mannose <=> L-Fructose [Park 2014]; L-Rhamnose <=> L-Rhamnulose [Park 2014]

Protein in Thermoclostridium stercorarium subsp. stercorarium DSM 8532: rhaA (L7VQ35) [Seo 2018]
Substrates and products in Thermoclostridium stercorarium subsp. stercorarium DSM 8532: D-allose <=> D-psicose [Seo 2018]; D-ribose <=> D-ribulose [Seo 2018]; L-lyxose <=> L-xylulose [Seo 2018]; L-Mannose <=> L-Fructose [Seo 2018]; L-Rhamnose <=> L-Rhamnulose (best aldose substrate) [Seo 2018]

Protein in Bacillus subtilis 168: rhaA (O05264) [Bai 2015]
Substrates and products in Bacillus subtilis 168: D-allose <=> D-psicose [Bai 2015]; D-psicose <=> D-allose [Bai 2015]; D-ribose <=> D-ribulose [Bai 2015]; L-Mannose <=> L-Fructose [Bai 2015]; L-Rhamnose <=> L-Rhamnulose [Bai 2015]

Protein in Caldicellulosiruptor obsidiansis OB47: rhaA (D9TIY8) [Chen 2018]
Substrates and products in Caldicellulosiruptor obsidiansis OB47: D-allose <=> D-psicose [Chen 2018]; L-fructose <=> L-mannose [Chen 2018]; L-Mannose <=> L-Fructose [Chen 2018]; L-Rhamnose <=> L-Rhamnulose [Chen 2018]

Protein in Thermobacillus composti DSM 18247: rhaA (L0ECT7) [Xu 2017]
Substrates and products in Thermobacillus composti DSM 18247: D-allose <=> D-psicose [Xu 2017]; D-psicose <=> D-allose [Xu 2017]; L-Mannose <=> L-Fructose [Xu 2017]; L-Rhamnose <=> L-Rhamnulose [Xu 2017]

Protein in Klebsiella aerogenes: studied in [Noltmann 1972]
Substrates and products in Klebsiella aerogenes: L-Rhamnose -> L-Rhamnulose [Noltmann 1972]
Metals and ions in Klebsiella aerogenes: Co2+ (activates) [Noltmann 1972]
Inhibitors (-) in Klebsiella aerogenes: Mn2+ [Noltmann 1972]

Protein in Mycolicibacterium smegmatis: studied in [Izumori 1976]
Substrates and products in Mycolicibacterium smegmatis: L-Rhamnose -> L-Rhamnulose [Izumori 1976]
Source tissue in Mycolicibacterium smegmatis: culture condition:D-ribose-grown cell [Izumori 1976]; culture condition:L-rhamnose-grown cell [Izumori 1976]

Protein in Arthrobacter pyridinolis: studied in [Levinson 1976]
Natural substrates and products in Arthrobacter pyridinolis: inducible enzyme of L-rhamnose metabolism [Levinson 1976]
Substrates and products in Arthrobacter pyridinolis: L-Rhamnose -> L-Rhamnulose [Levinson 1976]

Protein in Salmonella enterica subsp. enterica serovar Typhimurium: studied in [Akhy 1984]
Natural substrates and products in Salmonella enterica subsp. enterica serovar Typhimurium: enzyme of L-rhamnose degradation. Induced by L-rhamnose, but not repressed by D-glucose [Akhy 1984]
Substrates and products in Salmonella enterica subsp. enterica serovar Typhimurium: L-Rhamnose -> L-Rhamnulose [Akhy 1984]

Protein in Escherichia coli B / ATCC 11303: studied in [Noltmann 1972]
Substrates and products in Escherichia coli B / ATCC 11303: L-Rhamnose -> L-Rhamnulose [Noltmann 1972]

Protein in Yersinia pestis: studied in [Noltmann 1972, Domagk 1966]
Substrates and products in Yersinia pestis: L-Rhamnose -> L-Rhamnulose [Noltmann 1972, Domagk 1966]

References:
[Noltmann 1972] Noltmann, E.A. Aldose-ketose isomerases (1972), The Enzymes, 3rd Ed. (Boyer, P. D. , ed. ), 6, 271-354.
[Domagk 1966] Domagk, G.F.; Zech, R. L-Rhamnose isomerase (1966), Methods Enzymol., 9, 579-582.
[Izumori 1976] Izumori, K.; Mitchell, M.; Elbein, A.D. Evidence that the isomerization of D-ribose and L-rhamnose is catalyzed by the same enzyme in Mycobacterium smegmatis (1976), J. Bacteriol., 126, 553-555.
[Levinson 1976] Levinson, S.L.; Krulwich, T.A. Metabolism of L-rhamnose in Arthrobacter pyridinolis (1976), J. Gen. Microbiol., 95, 277-286.
[Akhy 1984] Akhy, M.T.; Brown, C.M.; Old, D.C. L-Rhamnose utilization in Salmonella typhimurium (1984), J. Appl. Bacteriol., 56, 269-274.
[Bhuiyan 1997a] Bhuiyan, S.H.; Itami, Y.; Izumori, K. Immobilization of L-rhamnose isomerase and its application in L-mannose production from L-fructose (1997), J. Ferment. Bioeng., 84, 558-562.
[Bhuiyan 1997b] Bhuiyan, S.H.; Itami, Y.; Izumori, K. Isolation of an L-rhamnose isomerase-constitutive mutant of Pseudomonas sp. strain LL172: purification and characterization of the enzyme (1997), J. Ferment. Bioeng., 84, 319-323.
[Bhuiyan 1998] Bhuiyan, S.H.; Itami, Y.; Rokui, Y.; Katayama, T.; Izumori, K. D-Allose production from D-psicose using immobilized D-rhamnose isomerase (1998), J. Ferment. Bioeng., 85, 539-541.
[Doan 2010] Doan, T.N.; Prabhu, P.; Kim, J.K.; Ahn, Y.J.; Natarajan, S.; Kang, L.W.; Park, G.T.; Lim, S.B.; Lee, J.K. Crystallization and preliminary X-ray crystallographic analysis of L-rhamnose isomerase with a novel high thermostability from Bacillus halodurans (2010), Acta Crystallogr. Sect. F, 66, 677-680.
[Prabhu 2011] Prabhu, P.; Doan, T.T.; Jeya, M.; Kang, L.W.; Lee, J.K. Cloning and characterization of a rhamnose isomerase from Bacillus halodurans (2011), Appl. Microbiol. Biotechnol., 89, 635-644.
[Takata 2011] Takata, G.; Uechi, K.; Taniguchi, E.; Kanbara, Y.; Yoshihara, A.; Morimoto, K.; Izumori, K. Characterization of Mesorhizobium loti L-rhamnose isomerase and its application to L-talose production (2011), Biosci. Biotechnol. Biochem., 75, 1006-1009.
[Park 2010] Park, C.S.; Yeom, S.J.; Lim, Y.R.; Kim, Y.S.; Oh, D.K. Characterization of a recombinant thermostable L-rhamnose isomerase from Thermotoga maritima ATCC 43589 and its application in the production of L-lyxose and L-mannose (2010), Biotechnol. Lett., 32, 1947-1953.
[Lin 2010] Lin, C.J.; Tseng, W.C.; Lin, T.H.; Liu, S.M.; Tzou, W.S.; Fang, T.Y. Characterization of a thermophilic L-rhamnose isomerase from Thermoanaerobacterium saccharolyticum NTOU1 (2010), J. Agric. Food Chem., 58, 10431-10436.
[Kim 2013] Kim, Y.S.; Shin, K.C.; Lim, Y.R.; Oh, D.K. Characterization of a recombinant L-rhamnose isomerase from Dictyoglomus turgidum and its application for L-rhamnulose production (2013), Biotechnol. Lett., 35, 259-264.
[Lin 2011] Lin, C.J.; Tseng, W.C.; Fang, T.Y. Characterization of a thermophilic L-rhamnose isomerase from Caldicellulosiruptor saccharolyticus ATCC 43494 (2011), J. Agric. Food Chem., 59, 8702-8708.
[Park 2014] Park, C. Characterization of a recombinant L-rhamnose isomerase from Bacillus subtilis and its application on production of L-lyxose and L-mannose (2014), Biotechnol. Bioprocess Eng., 19, 18-25 .
[Seo 2018] Seo, M.J.; Choi, J.H.; Kang, S.H.; Shin, K.C.; Oh, D.K. Characterization of L-rhamnose isomerase from Clostridium stercorarium and its application to the production of D-allose from D-allulose (D-psicose) (2018), Biotechnol. Lett., 40, 325-334 .
[Bai 2015] Bai, W.; Shen, J.; Zhu, Y.; Men, Y.; Sun, Y.; Ma, Y. Characteristics and kinetic properties of L-rhamnose isomerase from Bacillus subtilis by isothermal titration calorimetry for the production of D-allose (2015), Food Sci. Technol. Res., 21, 13-22 .
[Chen 2018] Chen, Z.; Xu, W.; Zhang, W.; Zhang, T.; Jiang, B.; Mu, W. Characterization of a thermostable recombinant L-rhamnose isomerase from Caldicellulosiruptor obsidiansis OB47 and its application for the production of L-fructose and L-rhamnulose (2018), J. Sci. Food Agric., 98, 2184-2193 .
[Xu 2017] Xu, W.; Zhang, W.; Tian, Y.; Zhang, T.; Jiang, B.; Mu, W. Characterization of a novel thermostable L-rhamnose isomerase from Thermobacillus composti KWC4 and its application for production of D-allose (2017), Process Biochem., 53, 153-161 .